MIBiG BGC0000818: notoamide A

Organism: Aspergillus versicolor (NCBI taxon 46472)
Biosynthetic class: NRPS, Type I
Locus: JQ708194.1
Annotation: completeness complete, quality questionable.

Compounds
notoamide A: C26H29N3O5, 463.2107 Da; SMILES CC1(C)[C@@H]2C[C@]34CCCN3C(=O)[C@@]2(C[C@@]11C(=O)N(O)C2=C1C=CC1=C2C=CC(C)(C)O1)NC4=O; bioactivity: cytotoxic; database ids npatlas:NPA04681

Genes, in cluster order
notA_ (AGC83572.1; 357 aa, - strand): negative regulator. predicted role: other
notB_ (AGC83573.1; 455 aa, + strand): FAD monooxygenase. predicted role: other
notC_ (AGC83574.1; 426 aa, + strand): prenyltransferase. predicted role: biosynthetic; domains dmat
notD_ (AGC83575.1; 612 aa, + strand): oxidoreductase. predicted role: biosynthetic, additional
notE_ (AGC83576.1; 2225 aa, + strand): NRPS. predicted role: biosynthetic; domain order AMP-binding - PCP - Condensation_DCL - AMP-binding - PCP - Condensation_DCL
notF_ (AGC83577.1; 435 aa, - strand): prenyltransferase. predicted role: biosynthetic; domains dmat
notG_ (AGC83578.1; 544 aa, - strand): P450 monooxygenase. predicted role: biosynthetic, additional; domains p450
notH_ (AGC83579.1; 499 aa, + strand): P450 monooxygenase. predicted role: biosynthetic, additional; domains p450
notI_ (AGC83580.1; 433 aa, + strand): FAD monooxygenase. predicted role: other
notJ_ (AGC83581.1; 362 aa, - strand): NotJ'
notK_ (AGC83582.1; 577 aa, + strand): nucleoside transport
notL_ (AGC83583.1; 620 aa, + strand): transcription factor
notM_ (AGC83584.1; 454 aa, - strand): NotM'
notN_ (AGC83585.1; 416 aa, + strand): NotN'
notO_ (AGC83586.1; 462 aa, + strand): NotO'
notP_ (AGC83587.1; 292 aa, + strand): short chain dehydrogenase. predicted role: biosynthetic, additional; domain order PKS_KR
notQ_ (AGC83588.1; 506 aa, - strand): transcription factor
notR_ (AGC83589.1; 172 aa, + strand): NotR'

Assembly line
Module 1 on notE_ (NRPS type1): condensation (LCL) - adenylation selecting proline [Structure-based inference]
Module 2 on notE_ (NRPS type1): condensation (LCL) - adenylation selecting tryptophan [Structure-based inference; Homology]

References: PMID 23213353